MIR1285-1 (Homo sapiens): relations recorded in Comparative Toxicogenomics Database

MIR1285-1 is affected by bisphenol A [PMID 33670352]; chromium(6+) [PMID 35101437]; paracetamol [PMID 28545106]; sodium arsenite [PMID 28972549].